Candidate Homo sapiens genes, from OCR of the figure and alias matching: TLR4, MYD88, TLR3, TLR2, TLR7, TLR9, TLR8

Caption: A. TLR2 and 4 recognize bacterial lipoprotein (BLP) and lipopolysaccharide (LPS), respectively, and signal from the cell surface via the adaptor MyD88 to activate proinflammatory cytokines including TNFα and IL-6. TLR3 recognizes double stranded RNA (dsRNA) and signals via the adaptor TRIF from an intracellular compartment to induce IFNβ. Upon endocytosis, TLR4 can also signal via TRIF to induce type I IFN. B. Plasmacytoid dendritic cells primarily express nucleic acid sensing TLRs, which are localized to intracellular compartments. pDCs produce vast amounts of IFNβ upon stimulation via a MyD88-dependent pathway. C. Conventional dendritic cells and macrophages express many TLRs. However, only cDCs have been reported to induce IFNβ via TLR7 and 9. In macrophages, TLR7 and 9 signaling induces proinflammatory cytokines such as TNFα.
Paper: Induction of Type I Interferons by Bacteria. Kathryn M. Monroe, et al. Cell Microbiol. ;12(7):881-890. PMC2897911, Figure 1
Pathway figure: Induction of Type I Interferons by Bacteria
